Pathway: Alkaloid biosynthesis
Organism: Hordeum vulgare subsp. vulgare (Domesticated barley)

Class: Alkaloid biosynthesis

Member: 3-aminomethylindole N-methyltransferase, UniProt Q96565, EC 2.1.1.340
  3-(aminomethyl)indole + 2 S-adenosyl-L-methionine = gramine + 2 S-adenosyl-L-homocysteine + 2 H(+) [RHEA:52264] PMID:16664431, PMID:16930646
  Regulation: Repressed by sodium carbonate, sodium bicarbonate and K-phosphate.
  Evidence for the pathway: experimental (PMID:16930646)
